Interactome Analysis Reveals a Novel Role for RAD6 in the Regulation of Proteasome Activity and Localization in Response to DNA Damage
PMC5335506

Text mining of the figure suggests these Homo sapiens genes: CPSF3, BUB3, NONO, NAMPT, SRP14, TPR, AAAS, LBR, SPTA1, PGAM1, DSG2, FLOT2, NIN, CD2AP, PSMD3, TPM4, MYL6B, PSMF1, EED, EMD, KEAP1, ADAR, ABCD3, CAT, BTAF1, AN, EIF3C, EIF3F, ADA
